Tetrahydrofolate interconversion in Salmonella paratyphi A (strain ATCC 9150 / SARB42)

Class: One-carbon metabolism

Member: Bifunctional protein FolD, gene folD (SPA2183), UniProt Q5PCE5, EC 1.5.1.5, 3.5.4.9
  (6R)-5,10-methylene-5,6,7,8-tetrahydrofolate + NADP(+) = (6R)-5,10-methenyltetrahydrofolate + NADPH [RHEA:22812]
  (6R)-5,10-methenyltetrahydrofolate + H2O = (6R)-10-formyltetrahydrofolate + H(+) [RHEA:23700]
  Function: Catalyzes the oxidation of 5,10-methylenetetrahydrofolate to 5,10-methenyltetrahydrofolate and then the hydrolysis of 5,10-methenyltetrahydrofolate to 10-formyltetrahydrofolate.
  Evidence for the pathway: by sequence model
Member: Serine hydroxymethyltransferase, gene glyA (SPA0311), UniProt Q5PII3, EC 2.1.2.1
  (6R)-5,10-methylene-5,6,7,8-tetrahydrofolate + glycine + H2O = (6S)-5,6,7,8-tetrahydrofolate + L-serine [RHEA:15481]
  Cofactors: pyridoxal 5'-phosphate
  Location: Cytoplasm
  Evidence for the pathway: by sequence model
